Gama-secretase
Signalling relations curated in SPIKE. Organism: Homo sapiens.
Involved in NOTCH siganling

Molecular Cell Biology 7, 678-689

Complex with members: PSEN1, NCSTN, PSENEN, APH1A